EC 3.2.1.18: exo-alpha-sialidase (BRENDA) (part 6 of 21)
Reaction: colominic acid + H2O = sialic acid + lactose

Substrates and products (continued):
- Neu5,9Ac2(alpha2,6)Galbeta-p-nitrophenol + H2O -> Neu5,9Ac2(alpha2,6)Gal + p-nitrophenol (low activity); Clostridium perfringens [Chokhawala 2007]
- Neu5,9Ac2(alpha2,6)Galbeta-p-nitrophenol + H2O -> Neu5,9Ac2(alpha2,6)Gal + p-nitrophenol (weak activity); Paenarthrobacter ureafaciens [Chokhawala 2007]
- Neu5,9Ac2(alpha2,6)GalNAcbeta-p-nitrophenol + H2O -> Neu5,9Ac2(alpha2,6)GalNAc + p-nitrophenol; Paenarthrobacter ureafaciens, Streptococcus sp. [Chokhawala 2007]
- Neu5,9Ac2(alpha2,6)GalNAcbeta-p-nitrophenol + H2O -> Neu5,9Ac2(alpha2,6)GalNAc + p-nitrophenol (low activity); Clostridium perfringens [Chokhawala 2007]
- Neu5,9Ac2(alpha2,6)GalNAcbeta-p-nitrophenol + H2O -> Neu5,9Ac2(alpha2,6)GalNAc + p-nitrophenol (weak activity); Paenarthrobacter ureafaciens [Chokhawala 2007]
- Neu5,9Ac2alpha2,6Galbeta-p-nitrophenol + H2O -> Neu5,9Ac2alpha2,6Gal + p-nitrophenol (low activity); Clostridium perfringens [Chokhawala 2007]
- Neu5Ac(2-3)-alpha-lactose + H2O -> Neu5Ac + lactose; Trypanosoma vivax, Trypanosoma vivax Agai, Trypanosoma vivax Agari [Buratai 2006]
- Neu5Ac(2-6)-alpha-lactose + H2O -> Neu5Ac + lactose; Trypanosoma vivax, Trypanosoma vivax Agai, Trypanosoma vivax Agari [Buratai 2006]
- Neu5Ac(alpha2,3)Galbeta-p-nitrophenol + H2O -> Neu5Ac(alpha2,3)Gal + 4-nitrophenol; Clostridium perfringens, Paenarthrobacter ureafaciens [Chokhawala 2007]
- Neu5Ac(alpha2,3)Galbeta-p-nitrophenol + H2O -> Neu5Ac(alpha2,3)Gal + p-nitrophenol; Salmonella enterica subsp. enterica serovar Typhimurium, Streptococcus pneumoniae [Chokhawala 2007]
- Neu5Ac(alpha2,3)Galbeta-p-nitrophenol + H2O -> Neu5Acalpha2,3Gal + p-nitrophenol; Streptococcus sp. [Chokhawala 2007]
- Neu5Ac(alpha2,3)lactose + H2O -> Neu5Ac + lactose; Trypanosoma vivax [Buratai 2006]
- Neu5Ac(alpha2,6)-lactose + H2O -> ?; Trypanosoma vivax [Buratai 2006]
- Neu5Ac(alpha2,6)Galbeta-p-nitrophenol + H2O -> Neu5Ac(alpha2,6)Gal + p-nitrophenol; Paenarthrobacter ureafaciens, Streptococcus sp. [Chokhawala 2007]
- Neu5Ac(alpha2,6)GalNAcbeta-p-nitrophenol + H2O -> Neu5Ac(alpha2,6)GalNAc + p-nitrophenol; Clostridium perfringens, Paenarthrobacter ureafaciens, Streptococcus sp. [Chokhawala 2007]
- Neu5Ac-alpha-(2->3)-Gal-beta--(1->4)-Glc-beta-(CH2)8COOCH3 + H2O -> ?; Homo sapiens [Sandbhor 2011]
- Neu5Ac-alpha-(2->3)-Gal-beta--(1->4)-Glc-beta-CH2(CH3)CH2CH2CH3 + H2O -> ?; Homo sapiens [Sandbhor 2011]
- Neu5Ac-alpha-(2->3)-Gal-beta--(1->4)-Glc-beta-CH2Ph + H2O -> ?; Homo sapiens [Sandbhor 2011]
- Neu5Ac-alpha-(2->3)-Gal-beta--(1->4)-Glc-beta-n-butyl + H2O -> ?; Homo sapiens [Sandbhor 2011]
- Neu5Ac-alpha-(2->3)-Gal-beta--(1->4)-Glc-beta-n-octyl + H2O -> ?; Homo sapiens [Sandbhor 2011]
- Neu5Ac-alpha-(2->3)-Gal-beta--(1->4)-Glc-beta-N3 + H2O -> ?; Homo sapiens [Sandbhor 2011]
- Neu5Ac-alpha-(2->3)-Gal-beta-4-nitrophenol + H2O -> Neu5Ac + 4-nitrophenyl beta-D-galactopyranoside; influenza A virus [Li 2011b]
- Neu5Ac-alpha-(2->6)-Gal-beta-4-nitrophenol + H2O -> Neu5Ac + 4-nitrophenyl beta-D-galactopyranoside; influenza A virus [Li 2011b]
- Neu5Ac9(2,4-dinitrobenzoyl)N-alpha-(2->3)-Gal-beta--(1->4)-Glc-beta-n-octyl + H2O -> ?; Homo sapiens [Sandbhor 2011]
- Neu5Ac9N-alpha-(2->3)-Gal-beta--(1->4)-Glc-beta-n-octyl + H2O -> ?; Homo sapiens [Sandbhor 2011]
- Neu5Ac9N3-alpha-(2->3)-Gal-beta--(1->4)-Glc-beta-n-octyl + H2O -> ?; Homo sapiens [Sandbhor 2011]
- Neu5Acalpha(2->3)Galbeta(1->)4GlcNAc + H2O -> sialic acid + Galbeta(1->)4GlcNAc; unidentified influenza virus, unidentified influenza virus H1N1/09 [Gerlach 2012]
- Neu5Acalpha(2->3)Galbeta(1->4)GlcNAc + H2O -> ?; unidentified influenza virus, unidentified influenza virus H1N1/09 [Gerlach 2012]
- Neu5Acalpha(2->3)Galbeta-4-nitrophenyl + H2O -> ?; Streptococcus pneumoniae, Homo sapiens, Clostridium perfringens, Vibrio cholerae, Salmonella enterica subsp. enterica serovar Typhimurium [Khedri 2012]
- Neu5Acalpha(2->3)LacNAcbeta-4-aminophenyl + H2O -> ? (best substrate); influenza A virus [Onsirisakul 2014]
- Neu5Acalpha(2->6)Galbeta4-nitrophenyl + H2O -> ?; Streptococcus pneumoniae, Homo sapiens, Clostridium perfringens, Vibrio cholerae, Salmonella enterica subsp. enterica serovar Typhimurium [Khedri 2012]
- Neu5Acalpha(2->6)LacNAcbeta-4-aminophenyl + H2O -> ?; influenza A virus [Onsirisakul 2014]
- Neu5Acalpha2,6Galbeta-p-nitrophenol + H2O -> Neu5Acalpha2,6Galbeta + p-nitrophenol; Clostridium perfringens [Chokhawala 2007]
- Neu5AcF-alpha-(2->3)-Gal-beta-4-nitrophenol + H2O -> Neu5AcF + 4-nitrophenyl beta-D-galactopyranoside; influenza A virus [Li 2011b]
- Neu5Gcalpha-(2-5)-O-glycolylNeu5Gc + H2O -> 2 Neu5Gcalpha; Clostridium perfringens, Paenarthrobacter ureafaciens, Vibrio cholerae serotype O1, Crassostrea virginica [Inoue 2001]
- Neu5Gcalpha-(2-8)-Neu5Ac + H2O -> Neu5Gc + Neu5Ac (preferred substrate); Clostridium perfringens, Paenarthrobacter ureafaciens, Vibrio cholerae serotype O1 [Inoue 2001]
- Neu5Gcalpha-(2-8)-Neu5Gc + H2O -> Neu5Gc + Neu5Gc; Vibrio cholerae serotype O1 [Inoue 2001]
- Neu5Gcalpha-(2-8)-Neu5Gc + H2O -> Neu5Gc + Neu5Gc (low activity); Clostridium perfringens, Paenarthrobacter ureafaciens [Inoue 2001]
- Neu5glycolyl-alpha-(2->3)-Gal-beta-4-nitrophenol + H2O -> N-glycolylneuraminic acid + 4-nitrophenyl beta-D-galactopyranoside; influenza A virus [Li 2011b]
- O-(5-acetamido-3,5-dideoxy-D-glycero-alpha-D-galactonon-2-ulopyranosylonic acid)-(2->3)-O-(beta-D-galactopyranosyl)-(1->4)-O-(beta-D-glucopyranosyl)-octanol + H2O -> ?; Homo sapiens [Hunter 2018]
- O-(5-acetamido-3,5-dideoxy-D-glycero-alpha-D-galactonon-2-ulopyranosylonic acid)-(2->6)-O-(beta-D-galactopyranosyl)-(1->4)-O-(beta-D-glucopyranosyl)-octanol + H2O -> ?; Homo sapiens [Hunter 2018]
- O-(5-acetamido-9-O-acetyl-3,5-dideoxy-D-glycero-alpha-D-galactonon-2-ulopyranosylonic acid)-(2->3)-O-(beta-D-galactopyranosyl)-(1->4)-O-(beta-D-glucopyranosyl)-octanol + H2O -> ?; Homo sapiens [Hunter 2018]
- O-(5-acetamido-9-O-acetyl-3,5-dideoxy-D-glycero-alpha-D-galactonon-2-ulopyranosylonic acid)-(2->6)-O-(beta-D-galactopyranosyl)-(1->4)-O-(beta-D-glucopyranosyl)-octanol + H2O -> ?; Homo sapiens [Hunter 2018]
- O-(5-glycolylamido-3,5,-dideoxy-D-glycero-alpha-D-galactonon-2-ulopyranosylonic acid)-(2->3)-O-(beta-D-galactopyranosyl)-(1->4)-O-(beta-D-glucopyranosyl)-octanol + H2O -> ?; Homo sapiens [Hunter 2018]
- O-(5-glycolylamido-3,5,-dideoxy-D-glycero-alpha-D-galactonon-2-ulopyranosylonic acid)-(2->6)-O-(beta-D-galactopyranosyl)-(1-> 4)-O-(beta-D-glucopyranosyl)-octanol + H2O -> ?; Homo sapiens [Hunter 2018]
- octyl-ganglioside GM3 + H2O -> ?; Homo sapiens [Albohy 2015]
- octyl-lactoside + H2O -> ?; Homo sapiens [Albohy 2015]
- orosomucoid + H2O -> ?; Rattus norvegicus, Corynebacterium ulcerans, Homo sapiens [Miyagi 1986, Vertiev 1981, Ha 2005]
- ovomucin + H2O -> ?; Corynebacterium ulcerans [Vertiev 1981]
- p-nitrophenyl-5,9-diacetyl neuraminic acid + H2O -> ?; Trypanosoma cruzi [Blume 2007]
- p-nitrophenyl-N-acetyl heptulosonic acid + H2O -> ?; Trypanosoma cruzi [Blume 2007]
- p-nitrophenyl-N-acetyl neuraminic acid + H2O -> ?; Trypanosoma cruzi [Blume 2007]
- p-nitrophenyl-N-acetyl octulosonic acid + H2O -> ?; Trypanosoma cruzi [Blume 2007]
- phenyl alpha-sialoside + H2O -> ?; Micromonospora viridifaciens [Watson 2006]
- phenyl beta-sialoside + H2O -> phenol + alpha-sialic acid (mutant enzymes Y370G, Y370A, Y370N and Y370T catalyze the hydrolysis of phenyl beta-sialoside with an inversion of the anomeric configuration. Mutant enzyme Y370A shows 4% of the activity of Y370G, mutant enzymes Y370N and Y370T show 9% of the activity of Y370G); Micromonospora viridifaciens [Watson 2006]
- phenyl beta-sialoside + lactose -> phenol + sialyllactose; Micromonospora viridifaciens [Abrashev 2000]
- phenyl beta-sialoside + lactose -> phenol + sialyllactose (the Y370G mutant can transfer the sialic acid moiety from phenyl beta-sialoside to lactose in yields of up to 13%13%. Greater than 90% of the sialyllactose product formed in the coupling reactions is the alpha-2,6-isomer.); Micromonospora viridifaciens [Watson 2006]
- poly-alpha-2,8-lactose + H2O -> ?; Clostridium perfringens [Roggentin 1995]
- polysialic acid + H2O -> ?; Siphoviridae [Bull 2010]
- polysialic acid + H2O -> sialic acid (preference for cleavage of polymers with (-5-O-glycolylNeu5Gc2-)-units, also cleaves polymers with (-8Neu5Acalpha2-)- and (-8Neu5Gcalpha2-)-units); Crassostrea virginica [Inoue 2001]
- pyridylamino-3'-sialyllactose + H2O -> ?; Bifidobacterium bifidum [Ashida 2018]
- pyridylamino-6'-sialyllactose + H2O -> ?; Bifidobacterium bifidum [Ashida 2018]
- red blood ghost cells + H2O -> ? (desialylation, preference for different species: in descending order mouse, rat, camel, goat, and dog); Trypanosoma evansi [Nok 2003b]
- sialic acid + lactose <=> 6'-sialyllactose (the enzyme is able to transfer sialyl from sialic acid dimer or oligomer to lactose with high efficiency and strict alpha2-6 regioselectivity); Bacteroides fragilis [Guo 2018]
- sialic acid tetramer with alpha-linked trifluoromethylumbelliferyl + H2O -> ? (hydrolysis with formation of two alpha-linked trifluoromethylumbelliferyl glycoside-containing species, trifluoromethylumbelliferone and the TFMU sialoside monomer); Escherichia phage K1F [Morley 2009]
- sialic acid trimer with alpha-linked trifluoromethylumbelliferyl + H2O -> ? (degraded with exclusive cleavage at the coumarin-sialoside bond); Escherichia phage K1F [Morley 2009]
- siallyllactose + H2O -> ? (about 7% activity compared to ganglioside GD3); Homo sapiens [Hata 2015]
- sialyl-alpha-(2-8)-sialic acid + H2O -> sialic acid; Crassostrea virginica [Inoue 2001]
- sialyl-alpha-2,3-lactose + H2O -> ?; Actinomyces viscosus, Homo sapiens, Asterias rubens, Rattus norvegicus, Corynebacterium ulcerans, Oryctolagus cuniculus, Clostridium perfringens, Bacteroides thetaiotaomicron, Bacteroides thetaiotaomicron VPI-5482 [Teufel 1989, Schauer 1989, Hiraiwa 1987, Miyagi 1986, Hiraiwa 1988, Vertiev 1981, Srivastava 1977, Chen 1994, Roggentin 1995, Park 2013]
- sialyl-alpha-2,6-lactose + H2O -> ?; Actinomyces viscosus, Homo sapiens, Asterias rubens, Rattus norvegicus, Corynebacterium ulcerans, Oryctolagus cuniculus, Clostridium perfringens, Bacteroides thetaiotaomicron, Bacteroides thetaiotaomicron VPI-5482 [Teufel 1989, Schauer 1989, Hiraiwa 1987, Miyagi 1986, Hiraiwa 1988, Vertiev 1981, Srivastava 1977, Chen 1994, Roggentin 1995, Park 2013]
- sialyllactose + H2O -> ?; Rattus norvegicus, Corynebacterium ulcerans, Oryctolagus cuniculus, Bos taurus [Miyagi 1984, Vertiev 1981, Srivastava 1977, Preti 1974]
- sialyloligosaccharides + H2O -> ?; Homo sapiens [Lieser 1989]
- submaximally mucin + H2O -> ?; Oreochromis niloticus [Chigwechokha 2014]
- submaximally mucin + H2O -> ? (isoform Neu3a shows low activity); Oreochromis niloticus [Chigwechokha 2014]
- transferrin + H2O -> ?; Homo sapiens, Rattus norvegicus, Bacteroides thetaiotaomicron, influenza A virus H1N1, influenza A virus H5N1 [Hiraiwa 1987, Miyagi 1986, Tringali 2004, Ha 2005, Park 2013, Du 2018]
- transferrin + H2O -> sialic acid + ?; Patiria pectinifera, Trypanosoma evansi [Iriyama 2000, Nok 2003b]
- vesicular GM3 + H2O -> ?; Homo sapiens [Tringali 2004]

Metals and ions:
- Ca2+, Zn2+, Co2+, Mn2+ and Mg2+ have no significant effect on the enzyme activity; Bifidobacterium bifidum [Ashida 2018]
- CaCl2, MgCl2 or MnCl2 do not increase enzyme activity; Aspergillus fumigatus [Warwas 2010]
- decrease in activity through removal of divalent cations results in decreased immunogenicity, antibody response decreases by about 68-76%, 80% of the original activity is restored by addition of Ca2+ and Mg2+; influenza A virus [Johansson 2003]
- no Ca2+-requirement; Trichomonas vaginalis, Arthrobacter sp., Corynebacterium diphtheriae, Paeniclostridium sordellii, Erysipelothrix rhusiopathiae [Abrashev 2000]
- not affected by nitrate, sulfate, sulfite, and disulfite ions; Sus scrofa [Nagaoka 2003]
- not influenced by Fe2+ and Ni2+; Clostridium perfringens [Li 2014]
- Ba2+ (stimulates the activity of the enzyme); Corynebacterium ulcerans, Rhinella arenarum [Vertiev 1981, De Martinez 1973]
- Br- (activates); Homo sapiens, Sus scrofa [Nagaoka 2003]
- Ca2+; influenza B virus, Human respirovirus 1 [Katinger 2004a, Wang 2001]
- Ca2+ (20 mM used in assay conditions. Calcium binding induces a large increase in the stability of the enzyme); influenza A virus H5N1, influenza A virus H1N1 [Prevato 2015]
- Ca2+ (about 170% activity at 1 mM); Streptococcus pneumoniae [Parker 2009]
- Ca2+ (activates); influenza A virus, Entamoeba histolytica, Clostridium chauvoei [de Barros 2003, Nok 2003a, Useh 2006]
- Ca2+ (activates about 2fold, increase in initial reaction velocity, required); influenza A virus [Johansson 2003]
- Ca2+ (contains Ca2+); influenza A virus [von Grafenstein 2015]
- Ca2+ (required); Streptococcus sp., Clostridium chauvoei [Abrashev 2000]
- Ca2+ (required for activity); Vibrio cholerae serotype O1, Corynebacterium diphtheriae, Corynebacterium ulcerans [Abrashev 2000]
- Ca2+ (stimulates the activity of the enzyme); Murine respirovirus, Homo sapiens, Bacteroides fragilis, Corynebacterium ulcerans, Mannheimia haemolytica, Bifidobacterium longum subsp. infantis, Streptococcus sp., unidentified influenza virus, Rhinella arenarum, Clostridium tertium, Clostridium chauvoei [Barnes 1987, Schauer 1984b, Berg 1983, Vertiev 1981, Tabatabai 1981, von Nicolai 1981, Davis 1979, Rafelson Jr 1966, De Martinez 1973, Grobe 1998, Heuermann 1991]
- Ca2+ (the activity is maintained more than 94% in the presence of Ca2+ at concentrations up to 5 mM); Bacteroides thetaiotaomicron [Park 2013]
- Cl- (activates up to 1 M); Homo sapiens [Nagaoka 2003]
- Cl- (activates up to 100 mM, above 100 mM chloride inhibits the enzyme); Sus scrofa [Nagaoka 2003]
- Co2+ (110% activity at 10 mM); Clostridium perfringens [Li 2014]
- Co2+ (stimulates the activity of the enzyme); Clostridium tertium [Grobe 1998]
- Cu2+ (complete inhibition at 1 mM); Trypanosoma vivax [Buratai 2006]
- Fe2+ (2 mM Fe2+ increases the activity of isoform Am0705 by 78%); Akkermansia muciniphila [Huang 2015]
- Fe2+ (stimulates the activity of the enzyme); unidentified influenza virus [Arora 1986]
- Fe3+ (2 mM Fe3+ increases the activity of isoform Am2085 to 145.1%); Akkermansia muciniphila [Huang 2015]
- Hg2+ (complete inhibition at 1 mM); Trypanosoma vivax [Buratai 2006]
- K+ (slight activation up to 0.01 mM); Homo sapiens [Tringali 2004]
- K+ (stimulates the activity of the enzyme); Bos taurus [Preti 1974]
- Mg2+; influenza B virus, Bacteroides fragilis [Katinger 2004a, Guo 2018]
- Mg2+ (115% activity at 10 mM); Clostridium perfringens [Li 2014]
- Mg2+ (about 150% activity at 1 mM); Streptococcus pneumoniae [Parker 2009]
- Mg2+ (activates); Entamoeba histolytica, Trypanosoma evansi, Clostridium chauvoei [Nok 2003a, Nok 2003b, Useh 2006]
- Mg2+ (activates about 2fold, increase in initial reaction velocity, required); influenza A virus [Johansson 2003]
- Mg2+ (required); Homo sapiens [Sandbhor 2011]
- Mg2+ (stimulates the activity of the enzyme); Murine respirovirus, Bacteroides fragilis, Mannheimia haemolytica, Streptococcus sp., unidentified influenza virus, Rhinella arenarum, Clostridium tertium, Clostridium chauvoei [Barnes 1987, Berg 1983, Tabatabai 1981, Davis 1979, Rafelson Jr 1966, De Martinez 1973, Grobe 1998, Heuermann 1991]
- Mg2+ (the activity is maintained more than 96% in the presence of Mg2+ at concentrations up to 5 mM); Bacteroides thetaiotaomicron [Park 2013]
- Mn2+ (110% activity at 10 mM); Clostridium perfringens [Li 2014]
- Mn2+ (stimulates the activity of the enzyme); Bacteroides fragilis, Mannheimia haemolytica, unidentified influenza virus, Clostridium chauvoei [Berg 1983, Tabatabai 1981, Rafelson Jr 1966, Heuermann 1991]
- Mn2+ (the activity is maintained more than 69% in the presence of Mn2+ at concentrations up to 5 mM); Bacteroides thetaiotaomicron [Park 2013]
- Na+ (slight activation up to 0.01 mM); Homo sapiens [Tringali 2004]
- Ni2+; Bacteroides fragilis [Guo 2018]
- Ni2+ (the activity is maintained more than 75% in the presence of Ni2+ at concentrations up to 5 mM); Bacteroides thetaiotaomicron [Park 2013]
- NO3- (activates); Homo sapiens [Nagaoka 2003]
- S2O42- (activates); Homo sapiens [Nagaoka 2003]
- SO32- (activates); Homo sapiens [Nagaoka 2003]
- SO42- (activates); Homo sapiens [Nagaoka 2003]

Activators (+):
- bovine serum albumin does not increase enzyme activity; Aspergillus fumigatus [Warwas 2010]
- isozymes Neu-1 and Neu-3 are induced in T-cells by CD3/CD28 co-stimulation, Neu-3 is the major inducible form in stimulated T-cells, specificity of induction, overview; Homo sapiens [Wang 2004]
- not affected by glucose, sucrose, and mannose, the motility of the organism is increased by about 6fold in vivo in presence of fetuin, alpha(2-3)-sialyllactose, and 4-methylumbelliferyl-alpha-D-N-acetylneuraminic acid; Entamoeba histolytica [Nok 2003a]
- the enzyme is activated at 37°C and acidic pH, activation is dependent on time, pH and temperature, activation is inhibited by amastatin; Homo sapiens [Nagaoka 2003]
- the enzyme is activated at 37°C and acidic pH, activation is dependent on time, pH and temperature, activation is not inhibited by amastatin; Sus scrofa [Nagaoka 2003]
- there is a negligible inducing effect at the 24th h for fetuin, and at the 48th h for transferrin; Aeromonas sp. [Engibarov 2015]
- acetic acid; Bacteroides fragilis [Berg 1983]
- bovine serum albumin; Clostridium chauvoei [Heuermann 1991]
- cathepsin A; Mus musculus [Seyrantepe 2010]
- cholate; Homo sapiens [Lieser 1989, Waters 1994]
- CMP (cytidine 5'-monophosphate is not required by the trans-sialidase activity of the enzyme but enhances the trans-sialidase activity modestly as a non-essential activator); Photobacterium damselae [Cheng 2010]
- dithiothreitol; Bos taurus [Hata 1998]
- dithiothreitol (1 mM, activates 2fold); Trypanosoma vivax [Buratai 2006]
- dithiothreitol (activates); Trypanosoma vivax [Buratai 2006]
- galactose (activates); Entamoeba histolytica [Nok 2003a]
- glucomacropeptide (stimulates neuraminidase synthesis and activity about 2fold after 24 h); Aeromonas sp. [Engibarov 2015]
- Lactic acid; Bacteroides fragilis [Berg 1983]
- lactose (activates); Entamoeba histolytica [Nok 2003a]
- N-acetylglucosamine (stimulates neuraminidase synthesis and activity about 8fold after 24 h); Aeromonas sp. [Engibarov 2015]
- N-acetylmannosamine (stimulates neuraminidase synthesis and activity about 8fold after 24 h); Aeromonas sp. [Engibarov 2015]
- octyl glucoside (highest activation (1.3-2.2fold) at 0.08% w/v concentration); Homo sapiens [Tringali 2004]
- propionic acid; Bacteroides fragilis [Berg 1983]
- protective protein/cathepsin A (because of its association with protective protein/cathepsin A, which acts as a molecular chaperone, NEU1 is transported to the lysosomal compartment, catalytically activated, and stabilized); Homo sapiens [Bonten 2009]
- sialic acid (stimulates neuraminidase synthesis and activity about 25fold after 24 h); Aeromonas sp. [Engibarov 2015]
- sodium deoxycholate (highest activation (1.1-1.8.5fold) at 0.03% w/v concentration); Homo sapiens [Tringali 2004]
- Triton X-100; Homo sapiens, Oryctolagus cuniculus [Lieser 1989, Waters 1994, Chen 1994]
- Triton X-100 (highest activation (1.5-2.5fold) at 0.02% w/v concentration); Homo sapiens [Tringali 2004]
- Trypsin (isoform NanI activity is enhanced by trypsin pretreatment and then only for substrates with an alpha-2,3- or alpha-2,6-sialic acid linkage); Clostridium perfringens [Li 2014]

References:
[Teufel 1989] Teufel, M.; Roggentin, P.; Schauer, R. Properties of sialidase isolated from Actinomyces viscosus DSM 43798 (1989), Biol. Chem. Hoppe-Seyler, 370, 435-443.
[Schauer 1989] Schauer, R.; Wember, M. Isolation and characterization of a sialidase from the starfish Asterias rubens (1989), Biol. Chem. Hoppe-Seyler, 370, 183-190.
[Lieser 1989] Lieser, M.; Harms, E.; Kern, H.; Bach, G.; Cantz, M. Ganglioside GM3 sialidase activity in fibroblasts of normal individuals and of patients with sialidosis and mucolipidosis IV (1989), Biochem. J., 260, 69-74.
[Barnes 1987] Barnes, J.A.; Allan T.M. Characterization of Sendai virus neuraminidase activity (1987), Enzyme Microb. Technol., 6, 553-558.
[Hiraiwa 1987] Hiraiwa, M.; Uda, Y.; Nishizawa, M.; Miyatake, T. Human placental sialidase: partial purification and characterization (1987), J. Biochem., 101, 1273-1279.
[Arora 1986] Arora, D.J.S.; Gabriel, L.F. Characterization of influenza virus neuraminidase with haemagglutinin activity and its comparison with that of viral neuraminidase (1986), Biochim. Biophys. Acta, 884, 73-83.
[Miyagi 1986] Miyagi, T.; Tsuiki, S. Purification and characterization of cytosolic sialidase from rat liver (1986), J. Biol. Chem., 260, 6710-6716.
[Hiraiwa 1988] Hiraiwa, M.; Uda, Y.; Nishizawa, M.; Uda, Y.; Nakajima, T.; Miyatake, T. Human placental sialidase: further purification and characterization (1988), J. Biochem., 103, 86-90.
[Miyagi 1984] Miyagi, T.; Tsuiki, S. Rat liver lysosomal sialidase: solubilization, substrate specificity and comparison with the cytosolic sialidase (1984), Eur. J. Biochem., 141, 75-81.
[Schauer 1984b] Schauer, R.; Wember, M.; Tschetsche, H. Isolation and characterization of an oligosaccharide- and glycoprotein-specific sialidase from human leucocytes (1984), Hoppe-Seyler's Z. Physiol. Chem., 365, 419-426.
[Berg 1983] Berg, J.O.; Lindqvist, L.; Andersson, G.; Nord, C.E. Neuraminidase in Bacteroides fragilis (1983), Appl. Environ. Microbiol., 46, 75-80.
[Vertiev 1981] Vertiev, Y.V.; Ezepchuk Y.V. Purification and characterization of some enzymatic properties of neuraminidase from Corynebacterium ulcerans (1981), Hoppe-Seyler's Z. Physiol. Chem., 362, 1339-1344.
[Tabatabai 1981] Tabatabai, L.B.; Frank, G.H. Neuraminidase from Pasteurella haemolytica (1981), Curr. Microbiol., 5, 203-206.
[von Nicolai 1981] von Nicolai, H.; Esser, P.; Lauer, E. Partial purification of neuraminidase from Bifidobacterim lactentis (1981), Hoppe-Seyler's Z. Physiol. Chem., 362, 153-162.
[Davis 1979] Davis, L.; Baig, M.M.; Ayoub, E.M. Properties of extracellular neuraminidase produced by group A Streptococcus (1979), Infect. Immun., 24, 780-786.
[Srivastava 1977] Srivastava, P.N.; Abou-Issa, H. Purification and properties of rabbit spermatozoal acrosomal neuraminidase (1977), Biochem. J., 161, 193-200.
[Preti 1974] Preti, A.; Lombardo, A.; Cestaro, B.; Zambotti, S.; Tettamanti, G. Studies on brain membrane-bound neuraminidase (1974), Biochim. Biophys. Acta, 350, 406-414.
[Rafelson Jr 1966] Rafelson Jr, M.E.; Gold, S.; Priede, I. Neuraminidase (sialidase) from influenza virus (1966), Methods Enzymol., 8, 677-680.
[De Martinez 1973] De Martinez, N.R.; Olavarria, J.M. Metabolism of sialic acids in toad oviduct (1973), Biochim. Biophys. Acta, 320, 301-310.
[Waters 1994] Waters, P.J.; Corfield, A.P.; Eisenthal, R.; Pennok, C.A. Freeze-stable sialidase activity in human leucocytes: substrate specificity, inhibitor susceptibility, detergent requirements and subcellular localization (1994), Biochem. J., 301, 777-784.
[Chen 1994] Chen, X.G.; Nagai, T.; Yamada, H. Sialidase in rabbit blood (1994), Eur. J. Biochem., 221, 655-664.
[Grobe 1998] Grobe, K.; Sartori, B.; Traving, C.; Schauer, R.; Roggentin, P. Enzymatic and molecular properties of the Clostridium tertium sialidase (1998), J. Biochem., 124, 1101-1110.
[Roggentin 1995] Roggentin, P.; Kleineidam, R.G.; Schauer, R. Diversity in the properties of two sialidase isoenzymes produced by Clostridium perfringens spp. (1995), Biol. Chem. Hoppe-Seyler, 376, 569-575.
[Hata 1998] Hata, K.; Wada, T.; Hasegawa, A.; Kiso, M.; Miyagi, T. Purification and characterization of a membrane-associated ganglioside sialidase from bovine brain (1998), J. Biochem., 123, 899-905.
[Heuermann 1991] Heuermann, D.; Roggentin, P.; Kleineidam, R.G.; Schauer, R. Purification and characterization of a sialidase from Clostridium chauvoei NC08596 (1991), Glycoconj. J., 8, 95-101.
[Katinger 2004a] Katinger, D.; Romanova, J.; Ferko, B.; Fekete, H.; Egorov, A. Effect of a single mutation in neuraminidase on the properties of Influenza B virus isolates (2004), Arch. Virol., 149, 173-181.
[Inoue 2001] Inoue, S.; Lin, S.L.; Inoue, Y.; Groves, D.R.; Thomson, R.J.; von Itzstein, M.; Pavlova, N.V.; Li, S.C.; Li, Y.T. A unique sialidase that cleaves the Neu5Gcalpha2->5-OglycolylNeu5Gc linkage: comparison of its specificity with that of three microbial sialidases toward four sialic acid dimers (2001), Biochem. Biophys. Res. Commun., 280, 104-109.
[Wang 2004] Wang, P.; Zhang, J.; Bian, H.; Wu, P.; Kuvelkar, R.; Kung, T.T.; Crawley, Y.; Egan, R.W.; Billah, M.M. Induction of lysosomal and plasma membrane-bound sialidases in human T-cells via T-cell receptor (2004), Biochem. J., 380, 425-433.
[Nagaoka 2003] Nagaoka, M.; Shiraishi, T.; Furuhata, K.; Uda, Y. Effects of inorganic anions on the activation of acid sialidases (2003), Biol. Pharm. Bull., 26, 295-298.
[Iriyama 2000] Iriyama, N.; Takeuchi, N.; Shiraishi, T.; Izumi, K.; Sawada, M.T.; Takahashi, N.; Furuhata, K.; Ogura, H.; Uda, Y. Enzymatic properties of sialidase from the ovary of the starfish, Asterina pectinifera (2000), Comp. Biochem. Physiol. B, 126, 561-569.
[Abrashev 2000] Abrashev, I.; Dulguerova, G. Neuraminidases (sialidases) from bacterial origin (2000), Exp. Pathol. Parasitol., 4, 35-40.
[de Barros 2003] de Barros, J.F., Jr.; Sales Alviano, D.; da Silva, M.H.; Dutra Wigg, M.; Sales Alviano, C.; Schauer, R.; dos Santos Silva Couceiro, J.N. Characterization of sialidase from an influenza A (H3N2) virus strain: kinetic parameters and substrate specificity (2003), Intervirology, 46, 199-206.
[Johansson 2003] Johansson, B.E.; Brett, I.C. Variation in the divalent cation requirements of influenza A virus N2 neuraminidases (2003), J. Biochem., 134, 345-352.
[Wang 2001] Wang, Z.M.; Tong, L.L.; Grant, D.; Cihlar, T. Expression and characterization of soluble human parainfluenza virus type 1 hemagglutinin-neuraminidase glycoprotein (2001), J. Virol. Methods, 98, 53-61.
[Nok 2003a] Nok, A.J.; Rivera, W. Characterization of sialidase from Entamoaeba hystolitica and possible pathogenic role in amebiasis (2003), Parasitol. Res., 89, 302-307.
[Nok 2003b] Nok, A.J.; Nzelibe, H.C.; Yako, S.K. Trypanosoma evansi sialidase: surface localization, properties and hydrolysis of ghost red blood cells and brain cells-implications in trypanosomiasis (2003), Z. Naturforsch. C, 58, 594-601.
[Buratai 2006] Buratai, L.B.; Nok, A.J.; Ibrahim, S.; Umar, I.A.; Esievo, K.A. Characterization of sialidase from bloodstream forms of Trypanosoma vivax (2006), Cell Biochem. Funct., 24, 71-77.
[Tringali 2004] Tringali, C.; Papini, N.; Fusi, P.; Croci, G.; Borsani, G.; Preti, A.; Tortora, P.; Tettamanti, G.; Venerando, B.; Monti, E. Properties of recombinant human cytosolic sialidase HsNEU2: The enzyme hydrolyzes monomerically dispersed GM1 ganglioside molecules (2004), J. Biol. Chem., 279, 3169-3179.
[Ha 2005] Ha, K.; Cho, S.; Kang, S.; Kim, Y.; Kim, J.; Kim, C. Cloning of human liver cytosolic sialidase from genomic DNA using splicing by overlap extension and its characterization (2005), J. Microbiol. Biotechnol., 15, 722-727.
[Watson 2006] Watson, J.N.; Indurugalla, D.; Cheng, L.L.; Narine, A.A.; Bennet, A.J. The hydrolase and transferase activity of an inverting mutant sialidase using non-natural beta-sialoside substrates (2006), Biochemistry, 45, 13264-13275.
[Blume 2007] Blume, A.; Neubacher, B.; Thiem, J.; Peters, T. Donor substrate binding to trans-sialidase of Trypanosoma cruzi as studied by STD NMR (2007), Carbohydr. Res., 342, 1904-1909.
[Useh 2006] Useh, N.M.; Ajanusi, J.O.; Esievo, K.A.; Nok, A.J. Characterization of a sialidase (neuraminidase) isolated from Clostridium chauvoei (Jakari strain) (2006), Cell Biochem. Funct., 24, 347-352.
[Chokhawala 2007] Chokhawala, H.A.; Yu, H.; Chen, X. High-throughput substrate specificity studies of sialidases by using chemoenzymatically synthesized sialoside libraries (2007), ChemBioChem, 8, 194-201.
[Cheng 2010] Cheng, J.; Huang, S.; Yu, H.; Li, Y.; Lau, K.; Chen, X. Trans-sialidase activity of Photobacterium damsela alpha2,6-sialyltransferase and its application in the synthesis of sialosides (2010), Glycobiology, 20, 260-268.
[Parker 2009] Parker, D.; Soong, G.; Planet, P.; Brower, J.; Ratner, A.J.; Prince, A. The NanA neuraminidase of Streptococcus pneumoniae is involved in biofilm formation (2009), Infect. Immun., 77, 3722-3730.
[Morley 2009] Morley, T.J.; Willis, L.M.; Whitfield, C.; Wakarchuk, W.W.; Withers, S.G. A new sialidase mechanism: bacteriophage K1F endo-sialidase is an inverting glycosidase (2009), J. Biol. Chem., 284, 17404-17410.
[Bonten 2009] Bonten, E.J.; Campos, Y.; Zaitsev, V.; Nourse, A.; Waddell, B.; Lewis, W.; Taylor, G.; dAzzo, A. Heterodimerization of the sialidase NEU1 with the chaperone protective protein/cathepsin A prevents its premature oligomerization (2009), J. Biol. Chem., 284, 28430-28441.
[Seyrantepe 2010] Seyrantepe, V.; Iannello, A.; Liang, F.; Kanshin, E.; Jayanth, P.; Samarani, S.; Szewczuk, M.R.; Ahmad, A.; Pshezhetsky, A.V. Regulation of phagocytosis in macrophages by neuraminidase 1 (2010), J. Biol. Chem., 285, 206-215.
[Bull 2010] Bull, J.J.; Vimr, E.R.; Molineux, I.J. A tale of tails: Sialidase is key to success in a model of phage therapy against K1-capsulated Escherichia coli (2010), Virology, 398, 79-86.
[Sandbhor 2011] Sandbhor, M.S.; Soya, N.; Albohy, A.; Zheng, R.B.; Cartmell, J.; Bundle, D.R.; Klassen, J.S.; Cairo, C.W. Substrate recognition of the membrane-associated sialidase NEU3 requires a hydrophobic aglycone (2011), Biochemistry, 50, 6753-6762.
[Warwas 2010] Warwas, M.L.; Yeung, J.H.; Indurugalla, D.; Mooers, A.O.; Bennet, A.J.; Moore, M.M. Cloning and characterization of a sialidase from the filamentous fungus, Aspergillus fumigatus (2010), Glycoconj. J., 27, 533-548.
[Li 2011b] Li, Y.; Cao, H.; Dao, N.; Luo, Z.; Yu, H.; Chen, Y.; Xing, Z.; Baumgarth, N.; Cardona, C.; Chen, X. High-throughput neuraminidase substrate specificity study of human and avian influenza A viruses (2011), Virology, 415, 12-19.
[Engibarov 2015] Engibarov, S.; Eneva, R.; Abrashev, I. Neuraminidase (sialidase) from Aeromonas sp. strain 40/02 - isolation and partial purification (2015), Ann. Microbiol., 65, 1515–1523.
[Li 2014] Li, J.; McClane, B.A. The sialidases of Clostridium perfringens type D strain CN3718 differ in their properties and sensitivities to inhibitors (2014), Appl. Environ. Microbiol., 80, 1701-1709.
[Park 2013] Park, K.H.; Kim, M.G.; Ahn, H.J.; Lee, D.H.; Kim, J.H.; Kim, Y.W.; Woo, E.J. Structural and biochemical characterization of the broad substrate specificity of Bacteroides thetaiotaomicron commensal sialidase (2013), Biochim. Biophys. Acta, 1834, 1510-1519.
[Chigwechokha 2014] Chigwechokha, P.K.; Komatsu, M.; Itakura, T.; Shiozaki, K. Nile Tilapia Neu3 sialidases: molecular cloning, functional characterization and expression in Oreochromis niloticus (2014), Gene, 552, 155-164.
[Albohy 2015] Albohy, A.; Richards, M.R.; Cairo, C.W. Mapping substrate interactions of the human membrane-associated neuraminidase, NEU3, using STD NMR (2015), Glycobiology, 25, 284-293.
[von Grafenstein 2015] von Grafenstein, S.; Wallnoefer, H.G.; Kirchmair, J.; Fuchs, J.E.; Huber, R.G.; Schmidtke, M.; Sauerbrei, A.; Rollinger, J.M.; Liedl, K.R. Interface dynamics explain assembly dependency of influenza neuraminidase catalytic activity (2015), J. Biomol. Struct. Dyn., 33, 104-120.
[Khedri 2012] Khedri, Z.; Li, Y.; Cao, H.; Qu, J.; Yu, H.; Muthana, M.M.; Chen, X. Synthesis of selective inhibitors against V. cholerae sialidase and human cytosolic sialidase NEU2 (2012), Org. Biomol. Chem., 10, 6112-6120.
[Gerlach 2012] Gerlach, T.; Kuehling, L.; Uhlendorff, J.; Laukemper, V.; Matrosovich, T.; Czudai-Matwich, V.; Schwalm, F.; Klenk, H.D.; Matrosovich, M. Characterization of the neuraminidase of the H1N1/09 pandemic influenza virus (2012), Vaccine, 30, 7348-7352.
[Onsirisakul 2014] Onsirisakul, N.; Nakakita, S.; Boonarkart, C.; Kongchanagul, A.; Suptawiwat, O.; Puthavathana, P.; Chaichuen, K.; Kittiniyom, K.; Suzuki, Y.; Auewarakul, P. Substrate specificity of avian influenza H5N1 neuraminidase (2014), World J. Virol., 3, 30-36.
[Hunter 2018] Hunter, C.D.; Khanna, N.; Richards, M.R.; Rezaei Darestani, R.; Zou, C.; Klassen, J.S.; Cairo, C.W. Human neuraminidase isoenzymes show variable activities for 9-O-acetyl-sialoside substrates (2018), ACS Chem. Biol., 13, 922-932 .
[Guo 2018] Guo, L.; Chen, X.; Xu, L.; Xiao, M.; Lu, L. Enzymatic synthesis of 6-sialyllactose, a dominant sialylated human milk oligosaccharide, by a novel exo-alpha-sialidase from Bacteroides fragilis NCTC9343 (2018), Appl. Environ. Microbiol., 84, e00071-18 .
[Ashida 2018] Ashida, H.; Tanigawa, K.; Kiyohara, M.; Katoh, T.; Katayama, T.; Yamamoto, K. Bifunctional properties and characterization of a novel sialidase with esterase activity from Bifidobacterium bifidum (2018), Biosci. Biotechnol. Biochem., 82, 2030-2039 .
[Hata 2015] Hata, K.; Tochigi, T.; Sato, I.; Kawamura, S.; Shiozaki, K.; Wada, T.; Takahashi, K.; Moriya, S.; Yamaguchi, K.; Hosono, M.; Miyagi, T. Increased sialidase activity in serum of cancer patients Identification of sialidase and inhibitor activities in human serum (2015), Cancer Sci., 106, 383-389 .
[Huang 2015] Huang, K.; Wang, M.M.; Kulinich, A.; Yao, H.L.; Ma, H.Y.; Martinez, J.E.; Duan, X.C.; Chen, H.; Cai, Z.P.; Flitsch, S.L.; Liu, L.; Voglmeir, J. Biochemical characterisation of the neuraminidase pool of the human gut symbiont Akkermansia muciniphila (2015), Carbohydr. Res., 415, 60-65 .
[Du 2018] Du, W.; Dai, M.; Li, Z.; Boons, G.J.; Peeters, B.; van Kuppeveld, F.J.M.; de Vries, E.; de Haan, C.A.M. Substrate binding by the second sialic acid-binding site of influenza A virus N1 neuraminidase contributes to enzymatic activity (2018), J. Virol., 92, e01243-18.
[Prevato 2015] Prevato, M.; Ferlenghi, I.; Bonci, A.; Uematsu, Y.; Anselmi, G.; Giusti, F.; Bertholet, S.; Legay, F.; Telford, J.L.; Settembre, E.C.; Maione, D.; Cozzi, R. Expression and characterization of recombinant, tetrameric and enzymatically active influenza neuraminidase for the setup of an enzyme-linked lectin-based assay (2015), PLoS ONE, 10, e0135474 .